Phenylisopropyladenosine
Eliomys quercinus, Comparative Toxicogenomics Database, MeSH D010660

Effects on cell and tissue processes:
- Phenylisopropyladenosine inhibits the reaction [ADA results in increased lipid catabolic process], in Adipocytes (PMID 7910434)
